Reactions of EC class 1.7.7 outside named pathways (BKMS-react)

1. nitrate + reduced flavodoxin = nitrite + oxidized flavodoxin + H2O
   enzyme: ferredoxin-nitrate reductase (EC 1.7.7.2)
   note: natural substrates
   ids: BRENDA BS370283
2. hydroxylamine + reduced ferredoxin = NH3 + H2O + oxidized ferredoxin
   enzyme: ferredoxin-nitrite reductase (EC 1.7.7.1)
   note: natural substrates
   ids: BRENDA BS376975